# Tipranavir disodium (USAN)
KEGG drug D03843

[Properties]
  Formula: C31H31F3N2O5S. 2Na
  Exact mass: 646.1701
  Mol weight: 646.63

[Efficacy]
  Antiviral, HIV protease inhibitor

[Targets]
  HIV protease

[Pathways of the targets]
  Viral genome structure (ko03230)
  Viral life cycle - HIV-1 (ko03250)

[Class]
  Antiviral
  DG03107  Anti-HIV agent
  DG01647  HIV protease inhibitor

[Classification]
  Anatomical Therapeutic Chemical (ATC) classification > J ANTIINFECTIVES FOR SYSTEMIC USE > J05 ANTIVIRALS FOR SYSTEMIC USE > J05A DIRECT ACTING ANTIVIRALS > J05AE Protease inhibitors > J05AE09 Tipranavir
  Drug groups > Antiviral > DG03107  Anti-HIV agent > DG01647  HIV protease inhibitor > DG00658  Tipranavir
  Antimicrobials > Antivirals > Polyprotein cleavage inhibitor > HIV protease inhibitor

[Comment]
  ATC code: J05AE09
  Chemical structure group: DG00658

[Cross-references]
  CAS: 191150-83-1
  PubChem: 17397929
  LigandBox: D03843
